2 reactions in ModelSEED biochemistry, ordered through shared intermediates.

1. Pyruvate + H+ => CO2 + Acetaldehyde
  pyruvate carboxy-lyase (acetaldehyde-forming), rxn00168; EC 4.1.1.1; dG'0 -3.5 +/- 1.2 kcal/mol (Group contribution)
2. NAD + Ethanol <=> NADH + H+ + Acetaldehyde
  ethanol:NAD+ oxidoreductase, rxn00543; EC 1.1.1.1, 1.1.1.71; dG'0 4.6 +/- 2.1 kcal/mol (openTECR)

These steps belong to the MetaCyc pathway pyruvate fermentation to ethanol II.
Classes: Sucrose Degradation; Pyruvate Fermentation to Ehanol; Fermentation to Acetate; Fermentation of Pyruvate; Fermentation to Short-Chain Fatty Acids; Fermentation to Alcohols; ; Sugar Degradation; Carboxylate Degradation; Carbohydrate Degradation; Generation of Precursor Metabolite and Energy; Carbohydrate Biosynthesis; Degradation/Utilization/Assimilation
Contained in: chitin degradation to ethanol; superpathway of fermentation (Chlamydomonas reinhardtii); superpathway of anaerobic sucrose degradation
Contains: acetaldehyde biosynthesis I; acetaldehyde biosynthesis II